Pathway figure: MEK5/ERK5 Pathway in Health and Disease
Paper: The MEK5/ERK5 Pathway in Health and Disease. Rupesh Paudel, et al. Int J Mol Sci. 2021 Jul;22(14):7594. PMC8303459, F1
Text mining of the figure suggests these Homo sapiens genes: LSS, KLF4, KLF2, BCAR1, PAK1
Text mining of the figure suggests these Mus musculus genes: Lss, Klf4, Klf2, smc, Bcar1, Pak1

Caption: Activation and function of the MEK5/ERK5 pathway in vascular endothelium. Laminar shear stress (LSS) induced by the steady blood flow through the vasculature results in phosphorylation of MEK5 in ECs, which subsequently phosphorylates ERK5 at a TEY-motif at threonine 219 and tyrosine 221 [] (highlighted in red color). Subsequently, ERK5 autophosphorylates its C-terminus at multiple sites (including T733, shown as representative residue in dark orange) [], leading to a change in conformation and nuclear localization of ERK5. Within the nucleus, ERK5 induces protective gene expression via transcriptional induction of the Krüppel-like factor 2 and 4 (KLF2/KLF4) transcription factors, thereby inhibiting apoptosis, inflammation, focal adhesion turnover, migration, and endothelial to mesenchymal transition (EndMT) [,,,,]. Even though KLF2 and KLF4 can act functionally redundant in an overexpression situation, some functions may dominantly be controlled by only one of the two KLFs. For example, KLF2 induction alone is responsible for PAK1 repression, which contributes to the anti-migratory effect of ERK5 activation []. By contrast, BCAR1 suppression, which has been implicated in the inhibition of focal adhesion turnover [] requires both KLF2 and KLF4 [].
